Reaction: (6Z,9Z,12Z,15Z,18Z,21Z)-tetracosahexaenoyl-CoA (MNXM1104667) + FAD (MNXM1364149) = FADH2 (MNXM1105762) + 2 H(+) (MNXM1) + (2E,6Z,9Z,12Z,15Z,18Z,21Z)-tetracosaheptaenoyl-CoA (MNXM739454)
Mass and charge balanced.
Compounds:
- (6Z,9Z,12Z,15Z,18Z,21Z)-tetracosahexaenoyl-CoA (MNXM1104667; chebi:74086), C45H66N7O17P3S, charge -4, SMILES CC/C=C\C/C=C\C/C=C\C/C=C\C/C=C\C/C=C\CCCCC(=O)SCCNC(=O)CCNC(=O)[C@H](O)C(C)(C)COP(=O)([O-])OP(=O)([O-])OC[C@H]1O[C@@H](N2C=NC3=C2N=CN=C3N)[C@H](O)[C@@H]1OP(=O)([O-])[O-]
- FAD (MNXM1364149; chebi:57692), C27H33N9O15P2, charge 0, SMILES CC1=CC2=C(C=C1C)N(C[C@H](O)[C@H](O)[C@H](O)COP(=O)(O)OP(=O)(O)OC[C@H]1O[C@@H](N3C=NC4=C3N=CN=C4N)[C@H](O)[C@@H]1O)C1=NC(=O)NC(=O)C1=N2
- FADH2 (MNXM1105762; chebi:58307), C27H33N9O15P2, charge -2, SMILES CC1=CC2=C(C=C1C)N(C[C@H](O)[C@H](O)[C@H](O)COP(=O)([O-])OP(=O)([O-])OC[C@H]1O[C@@H](N3C=NC4=C3N=CN=C4N)[C@H](O)[C@@H]1O)C1=C(N2)C(=O)NC(=O)N1
- H(+) (MNXM1; mnx:PROTON), H, charge 1, SMILES [H+]
- (2E,6Z,9Z,12Z,15Z,18Z,21Z)-tetracosaheptaenoyl-CoA (MNXM739454; chebi:76360), C45H64N7O17P3S, charge -4, SMILES CC/C=C\C/C=C\C/C=C\C/C=C\C/C=C\C/C=C\CC/C=C/C(=O)SCCNC(=O)CCNC(=O)[C@H](O)C(C)(C)COP(=O)([O-])OP(=O)([O-])OC[C@H]1O[C@@H](N2C=NC3=C2N=CN=C3N)[C@H](O)[C@@H]1OP(=O)([O-])[O-]

The same reaction in each source database:
- ModelSEED: FAD + (6Z,9Z,12Z,15Z,18Z,21Z)-Tetracosahexaenoyl-CoA = FADH2 + (2E,6Z,9Z,12Z,15Z,18Z,21Z)-Tetracosahepta-2,6,9,12,15,18,21-enoyl- CoA

Names: R07934; acyl-CoA oxidase
EC numbers: 1.3.3.6 (acyl-CoA oxidase)
Source identifiers: ModelSEED rxn07724
MetaNetX MNXR150112
